Organism: Escherichia coli K-12 MG1655
EC: 3.1.1.-
General function: aminoacyl-tRNA editing activity

Gene Ontology:
Function: aminoacyl-tRNA editing activity

Protein: Uncharacterized protein YeaK (yeaK, b1787, UniProt P64483)